Urea degradation in Haemophilus influenzae (strain PittGG)

Class: Nitrogen metabolism

Sub-pathway: CO(2) and NH(3) from urea (urease route)
Step 1 of 1: Urease subunit gamma, gene ureA (CGSHiGG_05965), UniProt A5UH46, EC 3.5.1.5
  urea + 2 H2O + H(+) = hydrogencarbonate + 2 NH4(+) [RHEA:20557]
  Location: Cytoplasm
  Evidence for the pathway: by sequence model
Step 1 of 1: Urease subunit alpha, gene ureC (CGSHiGG_05950), UniProt A5UH45, EC 3.5.1.5
  urea + 2 H2O + H(+) = hydrogencarbonate + 2 NH4(+) [RHEA:20557]
  Cofactors: Ni cation
  Location: Cytoplasm
  Evidence for the pathway: by sequence model
